MNXR180871: phospholipase A2 (18:0/18:2(9Z,12Z))

Reaction: Phosphatidylethanolamine (18:0/18:2(9Z,12Z)) (MNXM146443) + H2O (WATER) = linoleic acid (all cis C18:2) n-6 (MNXM527963) + L-2-Lysophosphatidylethanolamine (MNXM728376)
Not balanced or not checked.
Compounds:
- Phosphatidylethanolamine (18:0/18:2(9Z,12Z)) (MNXM146443; biggM:pe1801829Z12Z)
- H2O (WATER; mnx:WATER), H2O, charge 0, SMILES [H]O[H]
- linoleic acid (all cis C18:2) n-6 (MNXM527963; seedM:cpd30347)
- L-2-Lysophosphatidylethanolamine (MNXM728376; seedM:cpd12547), C6H13NO7P*, charge 0, SMILES [*]C(=O)OC[C@@H](O)COP(=O)([O-])OCC[NH3+]

The same reaction in each source database:
- ModelSEED rxn35184 (phospholipase A2 (18:0/18:2(9Z,12Z)); R_PLPSA21801829Z12Z): H2O + phosphatidylethanolamine (18:0/18:2(9Z,12Z)) = H+ + L-2-Lysophosphatidylethanolamine + linoleic acid (all cis C18:2) n-6
